Naxtarubicin (USAN)
KEGG drug D12844
Also called: Annamycin

## Properties
* Formula: C26H25IO11
* Exact mass: 640.0442
* Mol weight: 640.37

## Efficacy
* Antineoplastic, Topoisomerase II inhibitor

## Class
* Antineoplastic
* DG01529 Topoisomerase inhibitor
* DG01527 Topoisomerase II inhibitor
